Indian Hedgehog Mediates Gastrin-Induced Proliferation in Stomach of Adult Mice
Indian Hedgehog Mediates Gastrin-Induced Proliferation in Stomach of Adult Mice. Rui Feng, et al. Gastroenterology. ;147(3):655-666.e9. PMC4211430, Figure 7

We propose a signaling pathway involving the crosstalk between epithelial Ihh signaling to Gli1 within the mesenchyme, then relaying to an intermediate mediator, such as Wnt, to induce proliferation. Gli1 activation within the mesenchyme may signal via Wnt to induce proliferation within the surface epithelium.

Automatic matches of the figure's words to Homo sapiens gene names (unchecked): CCKBR, IHH, SMO
